Chlorphenamine H1-Antihistamine Action
Source: PathBank, through Pathway Commons. Organism: Homo sapiens.
Pathway Commons derived these pairs by rule from the database's reactions. Any PMIDs belong to those reactions, and may not test the pair.

Binary relations derived from the pathway's reactions:
histamine affects HRH1 [PMID 2419744, 11238657, 12147327, 16354729, 18360087, 23333628].
1-phosphatidyl-1D-myo-inositol 4,5-bisphosphate is consumed under control of PLCB1 [PMID 11672421, 11752597, 15219998, 15343367, 17376402].
1-phosphatidyl-1D-myo-inositol 4,5-bisphosphate is used to produce 1D-myo-inositol 1,4,5-trisphosphate [PMID 7486687, 10579907, 11399424, 11672421, 11752597, 13678960 and 5 more]; 1,2-diacyl-sn-glycerol.
PLCB1 controls production of 1D-myo-inositol 1,4,5-trisphosphate [PMID 1319997, 1328213, 1708307, 2558572, 3144974, 7683662 and 35 more]; 1,2-diacyl-sn-glycerol [PMID 1333955, 1374290, 1376928, 1599430, 1644792, 1705565 and 20 more].
ITPR1 controls transport of the chemical calcium(2+) [PMID 1693919, 11413485, 12471263, 15545263, 16920709, 17429043 and 5 more].
Found in complexes with one another: GNAQ, GNB1, GNG2, HRH1 [PMID 7972043, 9238069, 10518015, 15004227, 15782186, 16099817 and 3 more].
GNAQ interacts with PLCB1 [PMID 11753430, 12193606, 16754659].
NFKB1 interacts with PRKCB.

Genes (8): GNAQ, GNB1, GNG2, HRH1, ITPR1, NFKB1, PLCB1, PRKCB
Small molecules (5): 1,2-diacyl-sn-glycerol; 1-phosphatidyl-1D-myo-inositol 4,5-bisphosphate; 1D-myo-inositol 1,4,5-trisphosphate; calcium(2+); histamine